Iturin A Rescued STb-R-Induced Pork Skeletal Muscle Growth Restriction through the Hypothalamic-Pituitary-mTORC1 Growth Axis
Iturin A Rescued STb-R-Induced Pork Skeletal Muscle Growth Restriction through the Hypothalamic-Pituitary-mTORC1 Growth Axis. Mao Ye, et al. Animals (Basel). 2022 Jun;12(12):1568. PMC9219473, F6

Iturin A rescued STb-R-induced pork skeletal muscle growth restriction through hypothalamic-pituitary-mTORC1 growth axis. In detail, the engineered STb-Rosetta Escherichia coli (STb-R) inhibited IGF-1 expression in muscle via the hypothalamic-pituitary growth axis, and the downstream mTORC1 signaling pathway responded to change in IGF-1, ultimately limiting skeletal muscle growth in piglets. Iturin A reactivated the hypothalamic-pituitary-mTORC1 growth axis, which promoted skeletal muscle growth and alleviated STb-R restriction in piglets.

Text mining of the figure suggests these Homo sapiens genes: GHRH, IGF1, IRS1, EIF4E
